Schematic diagram showing the role of RAP1A in regulation of tumor metastasis capacities
Rap1A promotes ovarian cancer metastasis via activation of ERK/p38 and notch signaling. Lili Lu, et al. Cancer Med. 2016 Dec;5(12):3544-3554. PMC5224839, Figure 6

A schematic diagram showing the role of RAP1A in regulation of tumor metastasis capacities. The expression of RAP1A in ovarian cancer activates extracellular signal regulated kinase (ERK)/P38 pathway to promote EMT process and then enhances tumor proliferation, metastasis and invasion. NOTCH pathway is recruited to induce tumor initiation. EMT, epithelial‐mesenchymal transition.

Text mining of the figure suggests these Homo sapiens genes: MAPK13, MAPK3, MAPK1, NOTCH3, NOTCH2, RAP1A, MAPK14, NOTCH1, MAPK12, NOTCH4, MAPK11
